A drug

Properties
  Formula: C18H19N3O5S. H2O
  Exact mass: 407.1151
  Mol weight: 407.44

Efficacy
  Antibacterial, Cell wall biosynthesis inhibitor

Targets
  penicillin binding protein

Pathways of the targets
  Peptidoglycan biosynthesis (ko00550)

Class
  Antibacterial
  DG01710  beta-Lactam antibiotic
  DG01714  Cephalosporin skeleton group
  DG01488  Cephem
  DG01775  Second-generation cephalosporin

This drug is Cefprozil (USP).
KEGG drug D00261
Also called: Cefprozil monohydrate; Cefzil (TN)

Products
  CEFPROZIL (A-S Medication Solutions), CEFPROZIL (A-S Medication Solutions), CEFPROZIL (Ascend Laboratories), CEFPROZIL (Aurobindo Pharma Limited), CEFPROZIL (Aurobindo Pharma Limited), CEFPROZIL (Lupin Pharmaceuticals), CEFPROZIL (Lupin Pharmaceuticals), CEFPROZIL (NorthStar Rx LLC), CEFPROZIL (NorthStar Rx LLC), CEFPROZIL (Rising Pharma Holdings), CEFPROZIL (Rising Pharma Holdings), CEFPROZIL (Teva Pharmaceuticals USA)

Classification
  Anatomical Therapeutic Chemical (ATC) classification > J ANTIINFECTIVES FOR SYSTEMIC USE > J01 ANTIBACTERIALS FOR SYSTEMIC USE > J01D OTHER BETA-LACTAM ANTIBACTERIALS > J01DC Second-generation cephalosporins > J01DC10 Cefprozil
  USP drug classification > Antibacterials > Beta-lactam, Cephalosporins > Cefprozil
  Drug groups > Antibacterial > DG01710  beta-Lactam antibiotic > DG01714  Cephalosporin skeleton group > DG01488  Cephem > DG00566  Cefprozil
  Drug groups > Antibacterial > DG01775  Second-generation cephalosporin > DG00566  Cefprozil
  Drug classes > Antibacterial > DG01488  Cephem
  Antimicrobials > Antibacterials > Cell wall biosynthesis inhibitor, beta-lactam > Second-generation cephalosporin

Comment
  ATC code: J01DC10
  Chemical structure group: DG00566
  Product (DG00566): D00261<US>

Cross-references
  CAS: 121123-17-9
  PubChem: 7847327
  LigandBox: D00261
  NIKKAJI: J1.596.622J
